# Marseilleviridae DNA-directed RNA polymerase subunit 2
KEGG ortholog K26656
